LYG1 (Homo sapiens): relations recorded in Comparative Toxicogenomics Database
This database curates links between chemicals and genes. Its gene-to-gene pairs are inferred by rule, often only because both genes are linked to the same chemical, so the cited papers may not show a direct effect.

LYG1 has its expression controlled by INS [PMID 28628672].
LYG1 is affected by 3-isobutyl-1-methyl-7H-xanthine [PMID 28628672]; 4,4'-sulfonyldiphenol [PMID 28628672]; acrylamide [PMID 32763439]; aflatoxin B1 [PMID 27153756]; benzo[a]pyrene [PMID 27901495]; crocidolite asbestos [PMID 29523930]; cyclosporin A [PMID 27989131]; dexamethasone [PMID 28628672]; indometacin [PMID 28628672]; paracetamol [PMID 22230336]; valproic acid [PMID 29154799].